Text mining of the figure suggests these Homo sapiens genes: SRC, SYK, FOXO3, MYD88, IRF3

Caption: The conventional TLR-dependent signaling is mediated via membrane recruited MyD88/TRIF proteins, that result in phosphorylation and nuclear import for NFκB complex, thereby transcriptionally upregulating pro-inflammatory molecules, such as IL-6, IL-1β and TNFα. A second arm of TLR-dependent signaling results in AKT-dependent phosphorylation and degradation of FOXO3, that results in de-repression of IFN I pathway, resulting in transcriptional upregulation of IFN I. Novel small molecule allosteric agonists, such as LA1, activate CD11b that results in recruitment of kinases Src and Syk, leading to phosphorylation and subsequent degradation of MyD88/TRIF downstream of TLRs. This leads to suppression of p65 phosphorylation and reduced nuclear translocation of NFκB, suppressing generation of pro-inflammatory cytokines IL-6, IL-1α and TNFα. Allosteric activation of CD11b also suppresses AKT phosphorylation, decreasing pFOXO3 levels, that allows import of FOXO3 to repress IRF3/IRF7 mediated expression of IFNα/β.
Paper: CD11b agonists offer a novel approach for treating lupus nephritis. Veronica Villanueva, et al. Transl Res. ;245:41-54. PMC9167730, F3
Pathway figure: TLR-dependent signaling pathways are modulated by allosteric activation of CD11b
